Set: BREAKFIELD_PREDICTED_ATH-MIR169K
Species: Arabidopsis thaliana
Database: PlantGSEA
Description: Predicted targets of ath-miR169k according to Breakfield et al., Genome Research 2011.
Collection: other

Genes (12):
- NF-YA8 (nuclear factor Y, subunit A8)
- NF-YA1 (nuclear factor Y, subunit A1)
- AT3G19540 (glutamyl-tRNA (Gln) amidotransferase subunit A (DUF620))
- MIR169b (ncRNA)
- NF-YA2 (nuclear factor Y, subunit A2)
- MIR169c (ncRNA)
- NF-YA10 (nuclear factor Y, subunit A10)
- NF-YA9 (nuclear factor Y, subunit A9)
- NF-YA3 (nuclear factor Y, subunit A3)
- AT5G42120 (Concanavalin A-like lectin protein kinase family protein)
- NF-YA5 (nuclear factor Y, subunit A5)
- AT2G17930 (Phosphatidylinositol 3- and 4-kinase family protein with FAT domain-containing protein)
